ribonuclease inhibitor
KEGG ortholog K03623
Symbol: yhcO

Functional classification
- KEGG Orthology (KO) > Not Included in Pathway or Brite > Unclassified: genetic information processing > Transcription

Genes in model organisms
- Escherichia coli K-12 MG1655: yhcO
- Bacillus subtilis subsp. subtilis 168: yrdF

Cross-references
- COG: COG2732
